Organism: Mus musculus
Source: CORUM 5.0

Subunits:
- Arid2
- Nkx2-5
- Srf
- Srfbp1

Complex: Zipzap/p200-Srf-p49/STRAP-Nkx2.5 complex